CWC27 (Homo sapiens): relations recorded in HumanCyc
Pathway Commons derived these pairs by rule from the database's reactions. Any PMIDs belong to those reactions, and may not test the pair.

CWC27 controls consumption of peptidylproline (omega=180).
CWC27 controls production of peptidylproline (omega=0).